Maesopsin <=> 4-Hydroxyphenylacetate + Phloroglucinol
KEGG reaction R13086

Equation:
Maesopsin <=> 4-Hydroxyphenylacetate + Phloroglucinol

Compounds:
- 4-Hydroxyphenylacetate (C00642, C8H8O3)
- Phloroglucinol (C02183, C6H6O3)
- Maesopsin (C22553, C15H12O6)

Substrate-product pairs:
- 4-Hydroxyphenylacetate / Maesopsin (RC03581)
- Phloroglucinol / Maesopsin (RC03582)

Pathways:
- Degradation of flavonoids (map00946)
- Metabolic pathways (map01100)

Comment:
- unclear reaction

References:
- Yang G et al. Discovery of an ene-reductase for initiating flavone and flavonol catabolism in gut bacteria. Nat Commun 12:790 (2021) PMID:33542233
